Ligand: INHBB
Organism: Homo sapiens
Protein name: Inhibin beta B chain

Receptors in cell-cell communication lists:
1. ACVR1 (Activin receptor type-1): listed by Baccin 2019 (via LIANA), CellCall (via LIANA), CellTalkDB, ConnectomeDB2025, EMBRACE (via LIANA), Kirouac 2010 (via LIANA), LRdb, NicheNet v1, NicheNet v2, OmniPath ligrecextra, Pavlicev 2017, Qiao 2014, Ramilowski 2015, connectomeDB2020, iTALK; secreted ligand; literature supported; stimulation; PMID 11266516, 32515349
2. ACVR1B (Activin receptor type-1B): listed by Baccin 2019 (via LIANA), CellCall (via LIANA), CellTalkDB, ConnectomeDB2025, EMBRACE (via LIANA), Guide to Pharmacology (via LIANA), LRdb, NicheNet v1, NicheNet v2, OmniPath ligrecextra, Pavlicev 2017, Qiao 2014, Ramilowski 2015, connectomeDB2020, iTALK; secreted ligand; literature supported; stimulation; PMID 11266516, 15196700, 12032389
3. ACVR2A (Activin receptor type-2A): listed by Baccin 2019 (via LIANA), CellCall (via LIANA), CellTalkDB, ConnectomeDB2025, EMBRACE (via LIANA), Guide to Pharmacology (via LIANA), LRdb, NicheNet v1, NicheNet v2, OmniPath ligrecextra, Pavlicev 2017, Qiao 2014, Ramilowski 2015, connectomeDB2020, iTALK; secreted ligand; literature supported; stimulation; PMID 12466190, 11266516, 15196700, 28126904, 35643319, 9872992, 33961781
4. ACVR2B (Activin receptor type-2B): listed by Baccin 2019 (via LIANA), CellCall (via LIANA), CellTalkDB, ConnectomeDB2025, EMBRACE (via LIANA), Guide to Pharmacology (via LIANA), LRdb, NicheNet v1, NicheNet v2, OmniPath ligrecextra, Pavlicev 2017, Qiao 2014, Ramilowski 2015, connectomeDB2020, iTALK; secreted ligand; inferred from the human pair; literature supported; stimulation; PMID 9202237
5. ACVR1C (Activin receptor type-1C): listed by Baccin 2019 (via LIANA), CellCall (via LIANA), CellTalkDB, ConnectomeDB2025, EMBRACE (via LIANA), Guide to Pharmacology (via LIANA), LRdb, NicheNet v1, NicheNet v2, OmniPath ligrecextra, Qiao 2014, Ramilowski 2015, connectomeDB2020, iTALK; secreted ligand; inferred from the human pair; literature supported; predicted; stimulation; PMID 15196700
6. ACVR1B+ACVR2A: listed by CellChatDB (via LIANA), CellChatDB v2, CellPhoneDB (via LIANA), ICELLNET (via LIANA), ICELLNET v2, OmniPath ligrecextra; ACTIVIN signalling; secreted signaling; KEGG: hsa04352; Cytokine: TGF; PMID 8622651, 8721982
7. ACVR1B+ACVR2B: listed by CellChatDB (via LIANA), CellChatDB v2, CellPhoneDB (via LIANA), ICELLNET (via LIANA), ICELLNET v2, OmniPath ligrecextra; ACTIVIN signalling; secreted signaling; KEGG: hsa04353; Cytokine: TGF; PMID 8622651, 8721982
8. ACVR1C+ACVR2A: listed by CellChatDB (via LIANA), CellChatDB v2, CellPhoneDB (via LIANA), ICELLNET (via LIANA), ICELLNET v2, OmniPath ligrecextra; ACTIVIN signalling; secreted signaling; KEGG: hsa04354; Cytokine: TGF; PMID 8622651, 8721982
9. ACVR1C+ACVR2B: listed by CellChatDB (via LIANA), CellChatDB v2, CellPhoneDB (via LIANA), ICELLNET (via LIANA), ICELLNET v2, OmniPath ligrecextra; ACTIVIN signalling; secreted signaling; KEGG: hsa04355; Cytokine: TGF; PMID 8622651, 8721982
10. CFC1 (Cryptic protein): listed by LIANA consensus, NicheNet v2, connectomeDB2020; secreted ligand; PMID 28126904
11. CFC1B (Cryptic family protein 1B): listed by LIANA consensus, NicheNet v2, connectomeDB2020; secreted ligand; PMID 28126904
12. SMAD3 (SMAD family member 3): listed by CellTalkDB, LRdb, OmniPath ligrecextra; PMID 32196115
13. BAMBI (BMP and activin membrane-bound inhibitor homolog): listed by HPMR (via LIANA), NicheNet v2
14. IGSF1 (Immunoglobulin superfamily member 1): listed by NicheNet v1, Qiao 2014; predicted
15. ACVR1+ACVR2A: listed by CellPhoneDB (via LIANA)
16. ACVR1+ACVR2B: listed by CellPhoneDB (via LIANA)
17. BMPR2 (Bone morphogenetic protein receptor type-2): listed by ConnectomeDB2025; PMID 28126904, 35643319
18. GDF1 (Embryonic growth/differentiation factor 1): listed by OmniPath ligrecextra; inhibition
19. GDF3 (Growth/differentiation factor 3): listed by OmniPath ligrecextra; inhibition
20. NODAL (Nodal homolog): listed by OmniPath ligrecextra; inhibition
21. TGFB1 (Transforming growth factor beta-1 proprotein): listed by OmniPath ligrecextra; inhibition
22. TGFB2 (Transforming growth factor beta-2 proprotein): listed by OmniPath ligrecextra; inhibition
23. TGFB3 (Transforming growth factor beta-3 proprotein): listed by OmniPath ligrecextra; inhibition
24. TGFBR3 (Transforming growth factor beta receptor type 3): listed by ConnectomeDB2025; PMID 10746731
25. TGFBR3L (Transforming growth factor-beta receptor type 3-like protein): listed by ConnectomeDB2025; inferred from the human pair; PMID 34910520